# optineurin
KEGG ortholog K19946
Symbol: OPTN, FIP2

Pathways
- Mitophagy - animal (map04137)
- Autophagy - animal (map04140)
- Amyotrophic lateral sclerosis (map05014)
- Pathways of neurodegeneration - multiple diseases (map05022)

Diseases
- Amyotrophic lateral sclerosis (ALS) (H00058)
- Primary open angle glaucoma (H00612)
- Glaucoma (H02877)

Functional classification
- KEGG Orthology (KO) > Brite Hierarchies > Protein families: genetic information processing > Membrane trafficking
- Membrane trafficking > Exocytosis > Small GTPases and associated proteins > Rab associated proteins
- Membrane trafficking > Protein recycling > Rab GTPases and associated proteins > Other Rab GTPase associated proteins
- Membrane trafficking > Autophagy > Mitophagy > PINK1-Parkin associated proteins
- Membrane trafficking > Autophagy > Xenophagy > Cargo receptors

Genes in model organisms
- Homo sapiens (human): OPTN
- Mus musculus (house mouse): Optn
- Rattus norvegicus (rat): Optn
- Danio rerio (zebrafish): optn

Cross-references
- GO: 0017137 0070530

References
- Sahlender DA et al. Optineurin links myosin VI to the Golgi complex and is involved in Golgi organization and exocytosis. J Cell Biol 169:285-95 (2005) doi:10.1083/jcb.200501162
- Li Y et al. Interaction of an adenovirus E3 14.7-kilodalton protein with a novel tumor necrosis factor alpha-inducible cellular protein containing leucine zipper domains. Mol Cell Biol 18:1601-10 (1998) PMID:9488477
